# SERPINB1
Organism: Homo sapiens
Identifier: P30740
Protein name: Leukocyte elastase inhibitor

Regulation collected from pathway and interaction resources:
- SPI1 (Transcription factor PU.1) acts on SERPINB1 [SPIKE; PMID 10861849]
- AR (Androgen receptor) regulates transcription of SERPINB1 [HTRIdb; PMID 20610535]
- FOXP3 (Forkhead box protein P3) regulates transcription of SERPINB1 [HTRIdb; PMID 20554955]
- NFKB1 complex induces transcription of SERPINB1 [ExTRI, TRRUST; PMID 10861849]
- NFKB1 (Nuclear factor NF-kappa-B p105 subunit) induces transcription of SERPINB1 [ARACNe-GTEx, TRRUST, DoRothEA confidence A; PMID 10861849]
- NFKB1+NFKB2 complex induces transcription of SERPINB1 [ExTRI, TRRUST; PMID 10861849]
- NFKB1+REL complex induces transcription of SERPINB1 [ExTRI, TRRUST; PMID 10861849]
- NFKB1+RELA complex induces transcription of SERPINB1 [ExTRI, TRRUST; PMID 10861849]
- NFKB1+RELB complex induces transcription of SERPINB1 [ExTRI, TRRUST; PMID 10861849]
- NFKB2 complex induces transcription of SERPINB1 [ExTRI, TRRUST; PMID 10861849]
- NFKB2+REL complex induces transcription of SERPINB1 [ExTRI, TRRUST; PMID 10861849]
- NFKB2+RELA complex induces transcription of SERPINB1 [ExTRI, TRRUST; PMID 10861849]
- NFKB2+RELB complex induces transcription of SERPINB1 [ExTRI, TRRUST; PMID 10861849]
- REL complex induces transcription of SERPINB1 [ExTRI, TRRUST; PMID 10861849]
- RELA complex induces transcription of SERPINB1 [ExTRI, TRRUST; PMID 10861849]
- RELA (Transcription factor p65) induces transcription of SERPINB1 [TRRUST, DoRothEA confidence D; PMID 10861849]
- RELA+RELB complex induces transcription of SERPINB1 [ExTRI, TRRUST; PMID 10861849]
- RELB complex induces transcription of SERPINB1 [ExTRI, TRRUST; PMID 10861849]
- REL+RELA complex induces transcription of SERPINB1 [ExTRI, TRRUST; PMID 10861849]
- REL+RELB complex induces transcription of SERPINB1 [ExTRI, TRRUST; PMID 10861849]
- SP1 (Transcription factor Sp1) induces transcription of SERPINB1 [ExTRI, HTRI, HTRIdb, DoRothEA confidence D; PMID 10861849]
- SPI1 (Transcription factor PU.1) induces transcription of SERPINB1 [DoRothEA-A, ExTRI, HTRI, HTRIdb, PAZAR, RegNetwork, TFactS, TRED, DoRothEA confidence A; PMID 10861849]
- Binding partners, no direction known: PRTN3 [BioGRID, HINT, HPRD; PMID 12114510, 33961781, 7654387]

Intercellular roles and location: ecm, ecm regulator, extracellular, intracellular, secreted